References for The Filamentous Phage g3p Channel-Forming Protein (FP-g3p) Family (TC 1.B.53)
============================================================

Eckert, B. and F.X. Schmid. (2007). A conformational unfolding reaction activates phage fd for the infection of Escherichia coli. J. Mol. Biol. 373: 452-461.
Holliger, P., L. Riechmann, and R.L. Williams. (1999). Crystal structure of the two N-terminal domains of g3p from filamentous phage fd at 1.9 A: evidence for conformational lability. J. Mol. Biol. 288: 649-657.
Pellegri, C., A. Moreau, D. Duché, and L. Houot. (2023). Direct interaction between fd phage pilot protein pIII and the TolQ-TolR proton-dependent motor provides new insights into the import of filamentous phages. J. Biol. Chem. 299: 105048. [Epub: Ahead of Print]